Reaction: O2 + 2 3,4-Dihydroxyphenylacetate <-> 2 H2O + 2 2-(3,4-Dioxocyclohexa-1,5-dien-1-yl)acetic acid (SABIO-RK)
MetaNetX Reaction: MNXR130683

Agaricus bisporus: monophenol monooxygenase (EC 1.14.18.1).
  3,4-Dihydroxyphenylacetate + O2 => 2-(3,4-Dioxocyclohexa-1,5-dien-1-yl)acetic acid + H2O; rate law Michaelis-Menten; pH 6.8, 25 °C; Km(3,4-Dihydroxyphenylacetate) 0.0051 ± 0.0002 M, kcat 631.6 ± 30.5 s^-1, Vmax 2.4e-06 ± 1.683e-07 M s^-1, kcat/Km(3,4-Dihydroxyphenylacetate) 1.238e+05 ± 1.1e+04 M^-1 s^-1, concentration(unknown compound) 3.8e-09 M